# N-terminal acetyltransferase B complex non-catalytic subunit
KEGG ortholog K17973
Symbol: NAA25, MDM20

Diseases
Type 1 diabetes mellitus (H00408)

Functional classification
KEGG Orthology (KO) > Brite Hierarchies > Protein families: genetic information processing > Mitochondrial biogenesis
Mitochondrial biogenesis > Mitochondrial quality control factors > Mitochondrial dynamics > Actin cytoskeleton organization

Genes in model organisms
Homo sapiens (human): NAA25
Mus musculus (house mouse): Naa25
Drosophila melanogaster (fruit fly): psidin
Caenorhabditis elegans (nematode): cra-1
Saccharomyces cerevisiae (budding yeast): MDM20
Arabidopsis thaliana (thale cress): AT5G58450
Rattus norvegicus (rat): Naa25
Danio rerio (zebrafish): naa25
Schizosaccharomyces pombe (fission yeast): naa25
Oryza sativa japonica (Japanese rice): 4338480

References
Starheim KK et al. Identification of the human N(alpha)-acetyltransferase complex B (hNatB): a complex important for cell-cycle progression. Biochem J 415:325-31 (2008) doi:10.1042/BJ20080658
